CLIC2
Type: protein
Organism: Homo sapiens
Identifier: O15247
Protein name: Chloride intracellular channel protein 2

Curated causal relations that act on it:
ZNF804A (Zinc finger protein 804A) represses the expression of CLIC2 by transcriptional regulation.
  Evidence (PMID 23434502; Homo sapiens, HEK-293 cell): ZNF804A has been implicated in susceptibility to schizophrenia by several genome-wide association studies (GWAS), follow-up association studies and meta-analyses. ZNF804A was identified as a schizophrenia-associated gene by GWAS and was predicted to play a role in DNA binding and transcription To identify the genes that are affected by ZNF804A, we manipulated the expression of the ZNF804A protein in HEK293 human embryonic kidney cell lines and performed a cDNA microarray analysis followed by qPCR. We found that ZNF804A-overexpression up-regulated four genes (ANKRD1, INHBE, PIK3AP1, and DDIT3) and down-regulated three genes (CLIC2, MGAM, and BIRC3).